Drug: Sintilimab (USAN/INN)
KEGG drug D12119

[Properties]
* Formula: C6368H9854N1690O2014S46
* Exact mass: 143696.7763
* Mol weight: 143785.57
* Type: Peptide Monoclonal antibody
* Sequence: (Heavy chain) QVQLVQSGAE VKKPGSSVKV SCKASGGTFS SYAISWVRQA PGQGLEWMGL IIPMFDTAGY AQKFQGRVAI TVDESTSTAY MELSSLRSED TAVYYCARAE HSSTGTFDYW GQGTLVTVSS ASTKGPSVFP LAPCSRSTSE STAALGCLVK DYFPEPVTVS WNSGALTSGV HTFPAVLQSS GLYSLSSVVT VPSSSLGTKT YTCNVDHKPS NTKVDKRVES KYGPPCPPCP APEFLGGPSV FLFPPKPKDT LMISRTPEVT CVVVDVSQED PEVQFNWYVD GVEVHNAKTK PREEQFNSTY RVVSVLTVLH QDWLNGKEYK CKVSNKGLPS SIEKTISKAK GQPREPQVYT LPPSQEEMTK NQVSLTCLVK GFYPSDIAVE WESNGQPENN YKTTPPVLDS DGSFFLYSRL TVDKSRWQEG NVFSCSVMHE ALHNHYTQKS LSLSLGK (Light chain) DIQMTQSPSS VSASVGDRVT ITCRASQGIS SWLAWYQQKP GKAPKLLISA ASSLQSGVPS RFSGSGSGTD FTLTISSLQP EDFATYYCQQ ANHLPFTFGG GTKVEIKRTV AAPSVFIFPP SDEQLKSGTA SVVCLLNNFY PREAKVQWKV DNALQSGNSQ ESVTEQDSKD STYSLSSTLT LSKADYEKHK VYACEVTHQG LSSPVTKSFN RGEC (Disulfide bridge: H22-H96, H134-L214, H147-H203, H226-H'226, H229-H'229, H261-H321, H367-H425, H'22-H'96, H'134-L'214, H'147-H'203, H'261-H'321, H'367-H'425, L23-L88, L134-L194, L'23-L'88, L'134-L'194)

[Efficacy]
* Antineoplastic, Immune checkpoint inhibitor, Anti-PD-1 antibody

[Targets]
* PDCD1 (PD1, CD279)

[Pathways of the targets]
* Cell adhesion molecule (CAM) interaction (hsa04514)
* T cell receptor signaling pathway (hsa04660)
* PD-L1 expression and PD-1 checkpoint pathway in cancer (hsa05235)

[Class]
* Antineoplastic
* DG02938  Immune checkpoint inhibitor

[Classification]
* Drug groups > Antineoplastic > DG02938  Immune checkpoint inhibitor
* Target-based classification of drugs > Cell surface molecules and ligands > Other cell surface molecules > Immune checkpoints > PDCD1 (PD1, CD279)

[Cross-references]
* CAS: 2072873-06-2
* PubChem: 497620532
